Pathway figure: Predominant Role of mTOR Signaling in Skin Diseases with Therapeutic Potential
Paper: Predominant Role of mTOR Signaling in Skin Diseases with Therapeutic Potential. Fani Karagianni, et al. Int J Mol Sci. 2022 Feb;23(3):1693. PMC8835793, F3
Automatic matches of the figure's words to Homo sapiens gene names (unchecked): TLR2, IGF1, IGF1R, PDK1, RHEB, MLST8, CTNNB1, AR
Automatic matches of the figure's words to Mus musculus gene names (unchecked): Tlr2, ap, Apk, Pdk1, Tsc1, Rheb, Mtor, Mlst8, Ctnnb1, Ar, Myc, Rictor

Caption: mTOR signaling in acne. Growth factors, insulin, and IGF-1 induce lipid synthesis by increasing SREBP-1 expression via the PI3K/Akt/FoxO1/mTORC1 pathway and the MAPK pathway. IGF-1 can also induce proinflammatory cytokine expression in sebocytes through NF-κB activation. Virulent C. acnes binds to TLR-2 and activates the NF-κB pathway to induce an inflammatory response in sebocytes. Androgens stimulate altered sebocytes differentiation through mTORC2 and by Wnt/β-catenin signaling pathway.
